Curated chemical-gene interactions, Comparative Toxicogenomics Database
Organism: Mus musculus

Interactions in context:
- the compound binds to and results in decreased activity of ATP1A2 protein (PMID 18487447)
- POMC protein results in increased abundance of the compound (PMID 18487447)

Compound: Cardiac Glycosides (MeSH D002301)
